Organism: Myxococcus xanthus (strain DK1622)

Sub-pathway: D-glyceraldehyde 3-phosphate and glycerone phosphate from D-glucose
Step 2 of 4: Glucose-6-phosphate isomerase, gene pgi (MXAN_6908), UniProt Q1CX51, EC 5.3.1.9
  alpha-D-glucose 6-phosphate = beta-D-fructose 6-phosphate [RHEA:11816]
  Location: Cytoplasm
  Function: Catalyzes the reversible isomerization of glucose-6-phosphate to fructose-6-phosphate.
  Evidence for the pathway: by sequence model

Sub-pathway: D-glyceraldehyde 3-phosphate from glycerone phosphate
Step 1 of 1: Triosephosphate isomerase, gene tpiA (MXAN_2817), UniProt Q1D8I9, EC 5.3.1.1
  D-glyceraldehyde 3-phosphate = dihydroxyacetone phosphate [RHEA:18585]
  Location: Cytoplasm
  Function: Involved in the gluconeogenesis. Catalyzes stereospecifically the conversion of dihydroxyacetone phosphate (DHAP) to D-glyceraldehyde-3-phosphate (G3P).
  Evidence for the pathway: by sequence model

Sub-pathway: pyruvate from D-glyceraldehyde 3-phosphate
Step 3 of 5: 2,3-bisphosphoglycerate-independent phosphoglycerate mutase, gene gpmI (MXAN_1236), UniProt Q1DCX8, EC 5.4.2.12
  (2R)-2-phosphoglycerate = (2R)-3-phosphoglycerate [RHEA:15901]
  Cofactors: Mn(2+)
  Evidence for the pathway: by sequence model
Step 4 of 5: Enolase, gene eno (MXAN_4451), UniProt Q1D401, EC 4.2.1.11
  (2R)-2-phosphoglycerate = phosphoenolpyruvate + H2O [RHEA:10164]
  Cofactors: Mg(2+)
  Location: Cytoplasm. Secreted. Cell surface
  Function: Catalyzes the reversible conversion of 2-phosphoglycerate (2-PG) into phosphoenolpyruvate (PEP). It is essential for the degradation of carbohydrates via glycolysis.
  Evidence for the pathway: by sequence model

Pathway: glycolysis (carbohydrate degradation) in Myxococcus xanthus (strain DK1622).
